A KEGG ortholog group

[Diseases]
- Calcium oxalate nephrolithiasis (H02145)

[Functional classification]
- KEGG Orthology (KO) > Brite Hierarchies > Protein families: signaling and cellular processes > G protein-coupled receptors
- G protein-coupled receptors > Rhodopsin family > Others > Alpha-ketoglutarate

Name of this ortholog: oxoglutarate (alpha-ketoglutarate) receptor 1
KEGG ortholog K08419
Symbol: OXGR1, GPR99

[Genes in model organisms]
- Homo sapiens (human): OXGR1
- Mus musculus (house mouse): Oxgr1
- Rattus norvegicus (rat): Oxgr1
- Danio rerio (zebrafish): oxgr1a.2, oxgr1a.3, 110438836, 569401, oxgr1a.1

[References]
- Wittenberger T et al. GPR99, a new G protein-coupled receptor with homology to a new subgroup of nucleotide receptors. BMC Genomics 3:17 (2002) PMID:12098360
